Pathway figure: Candidate drug repurposing based on dysregulated lnc-FFLs associated with GDM
Paper: Construction of Glycometabolism- and Hormone-Related lncRNA-Mediated Feedforward Loop Networks Reveals Global Patterns of lncRNAs and Drug Repurposing in Gestational Diabetes. Xuelian Fu, et al. Front Endocrinol (Lausanne). 2020;11:93. PMC7068675, F5
Possible Homo sapiens genes, matched automatically to the figure's text: NRAS, TRA, EPO, ESR1, 100187907, THRB, CCND1, ATP1B1, CTNNB1, MPI, MYC, SLC16A10, PIK3R1, BAD, PFKFB2, MIR17, NR3C1, MIR326, MIR223, FOS, ESRRA, MIR20A

Caption: Candidate drug repurposing based on dysregulated lnc-FFLs associated with GDM. (A) The thyroid hormone pathway, and enriched target genes of miRNAs in dysregulated lnc-FFLs associated with GDM. (B) Drug-related dysregulated lnc-FFL networks. The square represents drugs and the circle represents genes, lncRNAs, and miRNAs. (C) Pie chart showing the percent of anti-inflammatory and hormonal drugs. (D) Candidate drug repurposing of the ESPRA-related lnc-FFL.
